Pyridoxine 5'-phosphate biosynthesis in Chlorobium chlorochromatii (strain CaD3)

Class: Cofactor biosynthesis

Sub-pathway: pyridoxine 5'-phosphate from D-erythrose 4-phosphate
Step 5 of 5: Pyridoxine 5'-phosphate synthase, gene pdxJ (Cag_0484), UniProt Q3ATB8, EC 2.6.99.2
  3-amino-2-oxopropyl phosphate + 1-deoxy-D-xylulose 5-phosphate = pyridoxine 5'-phosphate + phosphate + 2 H2O + H(+) [RHEA:15265]
  Location: Cytoplasm
  Evidence for the pathway: by sequence model
